Schema of the anti-HIV mechanism of toll-like receptor 3 (TLR3) signaling of intestinal epithelial cells (IECs)
Human Intestinal Epithelial Cells Release Antiviral Factors That Inhibit HIV Infection of Macrophages. Le Guo, et al. Front Immunol. 2018;9:247. PMC5825896, F9

Schema of the anti-HIV mechanism of toll-like receptor 3 (TLR3) signaling of intestinal epithelial cells (IECs). Stimulation of IECs with double-stranded RNA (Poly I:C) activates TLR3 pathway, which facilitates phosphorylation and translocation of IRF3 and IRF7, initiating the transcription of interferon (IFN)-β, IFN-λ, and CC chemokine and releasing exosomes in the IECs. CC chemokines bind to HIV entry co-receptor CCR5 and block HIV entry. In addition, IFN-β and IFN-λ released from IECs can bind to their receptors in macrophages, inducing anti-HIV IFN-stimulated genes (ISGs) (ISG15, ISG56, MxA, MxB, OAS-1, OAS-2, GPB5, Tetherin, and APOBEC3G/3F), and exosome delivery of ISGs and miRNA to HIV-infected macrophages, which inhibit HIV at different steps of viral replication.

Candidate Homo sapiens genes, from OCR of the figure and alias matching: IRF3, ISG15, IRF7, MIP, CCR5, CD4, TLR3
